MNXR170897: reaction in the MetaNetX namespace

Reaction: a guanosine in RNA + methylglyoxal = an N(2)-(1-hydroxy-2-oxopropyl)-guanosine in RNA
Not balanced or not checked.
Compounds:
- a guanosine in RNA (MNXM1090981; rheaG:14855)
- methylglyoxal (MNXM310; chebi:17158), C3H4O2, charge 0, SMILES CC(=O)C=O
- an N(2)-(1-hydroxy-2-oxopropyl)-guanosine in RNA (MNXM1090984; rheaG:14858)

The same reaction in each source database:
- Rhea 57284: a guanosine in RNA + methylglyoxal = an N(2)-(1-hydroxy-2-oxopropyl)-guanosine in RNA
